Ortholog: general transcription factor 3C polypeptide 2
KEGG ortholog K15200
Symbol: GTF3C2

Functional classification:
  KEGG Orthology (KO) > Brite Hierarchies > Protein families: genetic information processing > Transcription machinery
  Transcription machinery > Eukaryotic type > RNA polymerase III system > Basal transcription factors > TFIIIC

Genes in model organisms:
  Homo sapiens (human): GTF3C2
  Mus musculus (house mouse): Gtf3c2
  Drosophila melanogaster (fruit fly): CG42588
  Arabidopsis thaliana (thale cress): AT1G19485
  Rattus norvegicus (rat): Gtf3c2
  Danio rerio (zebrafish): gtf3c2
  Oryza sativa japonica (Japanese rice): 4324762, 9269796

References:
  Innes F et al. A test of the model that RNA polymerase III transcription is regulated by selective induction of the 110 kDa subunit of TFIIIC. Nucleic Acids Res 34:3399-407 (2006) doi:10.1093/nar/gkl432
